Synthesis of NAD through the NaMN intermediate
Microbial NAD Metabolism: Lessons from Comparative Genomics. Francesca Gazzaniga, et al. Microbiol Mol Biol Rev. 2009 Sep;73(3):529-541. PMC2738131, F3

Synthesis of NAD through the NaMN intermediate. (A) In the Preiss-Handler pathway, nicotinic acid is salvaged to NAD via NaMN and NaAD intermediates. The pathway is depicted with S. cerevisiae gene names over the arrows and E. coli gene names under the arrows. (B) In F. tularensis, the de novo pathway depicted in Fig. was found, but the nadD gene was found to be missing. Utilization of NaMN depends on NaMN amidation to NMN by a unique nadE gene, followed by NMN adenylylation by nadM.
